Relations of Homo sapiens FRG1BP in Comparative Toxicogenomics Database, through Pathway Commons

FRG1BP is affected by aflatoxin B1 [PMID 27153756]; aristolochic acid A [PMID 33212167]; benzo[a]pyrene [PMID 27901495]; formaldehyde [PMID 23649840]; sodium dodecyl sulfate [PMID 31734321]; temozolomide [PMID 31758290]; tunicamycin [PMID 22378314, 29453283].